m6A modification and associated molecules in Th2-driven allergic responses
Regulation of m6A modifications in Th2-driven allergic responses: impact on responses and therapeutic potential. Meng Wang, et al. Cell Biol Toxicol. 2026 Mar 30;42(1). PMC13158254, F4

m6A modification and associated molecules in Th2-driven allergic responses. In Th2-driven allergic responses, reduced METTL3 expression, through YTHDF2-dependent (e.g. JAK1, Foxp3) or -independent (e.g. SOCS1/3) mechanisms, enhances the stability of critical immune factor mRNAs, such as IL-13 and SOCS1/3, thereby decreasing their degradation. Conversely, it reduces stability and promotes degradation of various molecules, including TLR4 and Foxp3, leading to activation or suppression of key pathways in the Th2-driven allergic responses. In contrast, in an anti-inflammatory state, increased METTL3 expression reduces stability and promotes degradation of Th2 cell transcription factor GATA3 mRNA through various mechanisms. Concurrently, WTAP, via a YTHDF1-mediated mechanism, increases Foxp3 mRNA stability, contributing to an anti-Th2-driven allergic responses. However, in an arsenic-induced skin injury model, elevated METTL3 expression drives increased SOCS3 expression, abnormally activating the JAK2/STAT3 pathway. This response differs from that observed under Th2-driven allergic responses conditions

Automatic matches of the figure's words to Homo sapiens gene names (unchecked): WTAP, DUSP5, SOCS1, SOCS3, METTL3, YTHDF2, JAK1, CD40, CD80, TLR4, GATA3, DIS3L2, FOXP3, MYD88, EBP, YTHDF1, SMARCE1, STAT3, JAK2, KRT1, KRT10
